Enzyme: DUSP3
Organism: Homo sapiens
Modification: phosphorylation
Protein name: Dual specificity protein phosphatase 3

Substrates and sites (the sources may list a subunit or partner of the modifying enzyme):
EGFR: Tyr1016 [SIGNOR; PMID 21262974]
ERBB2: Tyr877 [SIGNOR; PMID 21262974]; Tyr1221 [SIGNOR; PMID 21262974]
MAPK1: Tyr187 [Reactome, SIGNOR; PMID 10224087]
MAPK3: Tyr204 [Reactome, SIGNOR; PMID 10224087, 12840032]